Reaction: 2 AH2 + echinenone + 2 O2 = 2 A + canthaxanthin + 3 H2O
Not balanced or not checked.
Compounds:
- AH2 (MNXM1105763; chebi:17499), H4*, charge 0, SMILES [H][*]([H])([H])[H]
- echinenone (MNXM3591; chebi:4746), C40H54O, charge 0, SMILES CC1=C(/C=C/C(C)=C/C=C/C(C)=C/C=C/C=C(C)/C=C/C=C(C)/C=C/C2=C(C)C(=O)CCC2(C)C)C(C)(C)CCC1
- O2 (MNXM735438; chebi:15379), O2, charge 0, SMILES O=O
- A (MNXM35; chebi:13193), H4*, charge 0, SMILES [H][*]([H])([H])[H]
- canthaxanthin (MNXM3938; chebi:3362), C40H52O2, charge 0, SMILES CC1=C(/C=C/C(C)=C/C=C/C(C)=C/C=C/C=C(C)/C=C/C=C(C)/C=C/C2=C(C)C(=O)CCC2(C)C)C(C)(C)CCC1=O
- H2O (WATER; mnx:WATER), H2O, charge 0, SMILES [H]O[H]

The same reaction in each source database:
- Rhea: echinenone + 2 AH2 + 2 O2 = canthaxanthin + 2 A + 3 H2O

Names: beta-carotene 4-ketolase
EC numbers: 1.14.99.63 (beta-carotene 4-ketolase)
Source identifiers: Rhea 55664
MetaNetX MNXR170553
